MNXR123538: cis,cis-delta13,25-3-oxo-C44:2-[acyl-carrier protein] synthase

Reaction: O-[S-(11Z,23Z-dotetracontadienoylpantetheine)-4'-phosphoryl]-L-serine residue (MNXM11014) + H(+) (MNXM1) + a malonyl-[acp] (MNXM731939) = O-[S-3-oxo-(13Z,25Z-tetratetracontadienoylpantetheine)-4'-phosphoryl]-L-serine residue (MNXM11019) + CO2 (MNXM13) + a soluble [acyl-carrier protein] (MNXM740695)
Mass and charge balanced.
Compounds:
- O-[S-(11Z,23Z-dotetracontadienoylpantetheine)-4'-phosphoryl]-L-serine residue (MNXM11014; chebi:87893), C56H103N3O9PS*2, charge -1, SMILES [*]N[C@@H](COP(=O)([O-])OCC(C)(C)[C@@H](O)C(=O)NCCC(=O)NCCSC(=O)CCCCCCCCC/C=C\CCCCCCCCCC/C=C\CCCCCCCCCCCCCCCCCC)C([*])=O
- H(+) (MNXM1; mnx:PROTON), H, charge 1, SMILES [H+]
- a malonyl-[acp] (MNXM731939; metacycM:MALONYL-ACP), C17H26N3O11PS*2, charge -2, SMILES [*]N[C@@H](COP(=O)([O-])OCC(C)(C)[C@@H](O)C(=O)NCCC(=O)NCCSC(=O)CC(=O)[O-])C([*])=O
- O-[S-3-oxo-(13Z,25Z-tetratetracontadienoylpantetheine)-4'-phosphoryl]-L-serine residue (MNXM11019; chebi:87894), C58H105N3O10PS*2, charge -1, SMILES [*]N[C@@H](COP(=O)([O-])OCC(C)(C)[C@@H](O)C(=O)NCCC(=O)NCCSC(=O)CC(=O)CCCCCCCCC/C=C\CCCCCCCCCC/C=C\CCCCCCCCCCCCCCCCCC)C([*])=O
- CO2 (MNXM13; chebi:16526), CO2, charge 0, SMILES O=C=O
- a soluble [acyl-carrier protein] (MNXM740695; metacycM:ACP), C14H25N3O8PS*2, charge -1, SMILES [*]N[C@@H](COP(=O)([O-])OCC(C)(C)[C@@H](O)C(=O)NCCC(=O)NCCS)C([*])=O
EC numbers: 2.3.1.294 (meromycolic acid 3-oxoacyl-(acyl carrier protein) synthase II)

The same reaction in each source database:
- MetaCyc RXN1G-32 (cis,cis-delta13,25-3-oxo-C44:2-[acyl-carrier protein] synthase): a cis,cis-delta11,23-C42:2-[acp] + a malonyl-[acp] + H+ => a cis,cis-delta13,25-3-oxo-C44:2-[acp] + a soluble [acyl-carrier protein] + CO2
